Causal activity model. Organism: Danio rerio.

1. protein binding, enabled by hmx3a [direct assay: PMID 36670152]

Gene products: hmx3a

Model: protein interactions enabled by hmx3a (D.rerio)